MNXR193805: reaction in the MetaNetX namespace

Reaction: S-adenosyl-L-homocysteine (MNXM1102167) + an N-terminal N-methyl-L-phenylalanyl-[type IV prepilin] (MNXM1134560) = S-adenosyl-L-methionine (MNXM1363767) + an N-terminal L-phenylalanyl-[type IV prepilin] (MNXM16750)
Not balanced or not checked.
Compounds:
- S-adenosyl-L-homocysteine (MNXM1102167; chebi:57856), C14H20N6O5S, charge 0, SMILES NC1=NC=NC2=C1N=CN2[C@@H]1O[C@H](CSCC[C@H]([NH3+])C(=O)[O-])[C@@H](O)[C@H]1O
- an N-terminal N-methyl-L-phenylalanyl-[type IV prepilin] (MNXM1134560; metacycM:N-methyl-Phe-Type-IV-Prepillins), C10H13NO*, charge 1, SMILES [*]C(=O)[C@H](CC1=CC=CC=C1)[NH2+]C
- S-adenosyl-L-methionine (MNXM1363767; chebi:59789), C15H23N6O5S, charge 1, SMILES C[S+](CC[C@H]([NH3+])C(=O)[O-])C[C@H]1O[C@@H](N2C=NC3=C2N=CN=C3N)[C@H](O)[C@@H]1O
- an N-terminal L-phenylalanyl-[type IV prepilin] (MNXM16750; metacycM:Cleaved-Type-IV-Prepillins), C9H11NO*, charge 1, SMILES [*]C(=O)[C@@H]([NH3+])CC1=CC=CC=C1
EC numbers: 2.1.1

The same reaction in each source database:
- MetaCyc RXN-22302: S-adenosyl-L-methionine + an N-terminal L-phenylalanyl-[type IV prepilin] => S-adenosyl-L-homocysteine + an N-terminal N-methyl-L-phenylalanyl-[type IV prepilin] + H+
